Increased, Free serum thyroxine (T4) leads to Increased, Clearance of thyroxine from serum
Key event relationship 2272, AOP-Wiki
Upstream event: Increased, Free serum thyroxine (T4)
Downstream event: Increased, Clearance of thyroxine from serum

Taxa (evidence): rat

Part of:
- Interference with thyroid serum binding protein transthyretin and subsequent adverse human neurodevelopmental toxicity (AOP 152)